Reaction: cyanophycin (MNXM10502) + H2O (WATER) = L-4-(L-arginin-2-N-yl)aspartate (MNXM8339)
Not balanced or not checked.
Compounds:
- cyanophycin (MNXM10502; metacycM:Cyanophycin), C40H68N20O16*2, charge 0, SMILES [*]N[C@@H](CC(=O)N[C@@H](CCCNC(N)=[NH2+])C(=O)[O-])C(=O)N[C@@H](CC(=O)N[C@@H](CCCNC(N)=[NH2+])C(=O)[O-])C(=O)N[C@@H](CC(=O)N[C@@H](CCCNC(N)=[NH2+])C(=O)[O-])C(=O)N[C@@H](CC(=O)N[C@@H](CCCNC(N)=[NH2+])C(=O)[O-])C([*])=O
- H2O (WATER; mnx:WATER), H2O, charge 0, SMILES [H]O[H]
- L-4-(L-arginin-2-N-yl)aspartate (MNXM8339; chebi:137991), C10H19N5O5, charge 0, SMILES NC(=[NH2+])NCCC[C@H](NC(=O)C[C@H]([NH3+])C(=O)[O-])C(=O)[O-]

The same reaction in each source database:
- ModelSEED: H2O + Cyanophycin = L-Asp(4-L-Arg)

Names: cyanophycinase
EC numbers: 3.4.15.6 (cyanophycinase)
Source identifiers: ModelSEED rxn42177
MetaNetX MNXR184465
